RHEA:85299: an N(4)-{beta-D-Gal-(1->4)-beta-D-GlcNAc-(1->2)-alpha-D-Man-(1->3)-[beta-D-Gal-(1->4)-beta-D-GlcNAc-(1->2)-alpha-D-Man-(1->6)]-beta-D-Man-(1->4)-beta-D-GlcNAc-(1->4)-[alpha-L-Fuc-(1->6)]-beta-D-GlcNAc}-L-asparaginyl-[protein] + 2 CMP-N-acetyl-beta-neuraminate = an N(4)-{alpha-Neu5Ac-(2->3)-beta-D-Gal-(1->4)-beta-D-GlcNAc-(1->2)-alpha-D-Man-(1->3)-[alpha-Neu5Ac-(2->3)-beta-D-Gal-(1->4)-beta-D-GlcNAc-(1->2)-alpha-D-Man-(1->6)]-beta-D-Man-(1->4)-beta-D-GlcNAc-(1->4)-[alpha-L-Fuc-(1->6)]-beta-D-GlcNAc}-L-asparaginyl-[protein] + 2 CMP + 2 H(+)

Left side:
- an N(4)-{beta-D-Gal-(1->4)-beta-D-GlcNAc-(1->2)-alpha-D-Man-(1->3)-[beta-D-Gal-(1->4)-beta-D-GlcNAc-(1->2)-alpha-D-Man-(1->6)]-beta-D-Man-(1->4)-beta-D-GlcNAc-(1->4)-[alpha-L-Fuc-(1->6)]-beta-D-GlcNAc}-L-asparaginyl-[protein]: GENERIC:20250; reactive part an N(4)-{beta-D-Gal-(1->4)-beta-D-GlcNAc-(1->2)-alpha-D-Man-(1->3)-[beta-D-Gal-(1->4)-beta-D-GlcNAc-(1->2)-alpha-D-Man-(1->6)]-beta-D-Man-(1->4)-beta-D-GlcNAc-(1->4)-[alpha-L-Fuc-(1->6)]-beta-D-GlcNAc}-L-Asn residue (CHEBI:233509)
- 2 x CMP-N-acetyl-beta-neuraminate [CMP-N-acetyl-β-neuraminate(2−)]: CHEBI:57812; formula C20H29N4O16P, charge -2; SMILES CC(=O)N[C@H]1[C@H]([C@H](O)[C@H](O)CO)O[C@](OP(=O)([O-])OC[C@H]2O[C@@H](n3ccc(N)nc3=O)[C@H](O)[C@@H]2O)(C(=O)[O-])C[C@@H]1O
Right side:
- an N(4)-{alpha-Neu5Ac-(2->3)-beta-D-Gal-(1->4)-beta-D-GlcNAc-(1->2)-alpha-D-Man-(1->3)-[alpha-Neu5Ac-(2->3)-beta-D-Gal-(1->4)-beta-D-GlcNAc-(1->2)-alpha-D-Man-(1->6)]-beta-D-Man-(1->4)-beta-D-GlcNAc-(1->4)-[alpha-L-Fuc-(1->6)]-beta-D-GlcNAc}-L-asparaginyl-[protein]: GENERIC:20558; reactive part an N(4)-{alpha-Neu5Ac-(2->3)-beta-D-Gal-(1->4)-beta-D-GlcNAc-(1->2)-alpha-D-Man-(1->3)-[alpha-Neu5Ac-(2->3)-beta-D-Gal-(1->4)-beta-D-GlcNAc-(1->2)-alpha-D-Man-(1->6)]-beta-D-Man-(1->4)-beta-D-GlcNAc-(1->4)-[alpha-L-Fuc-(1->6)]-beta-D-GlcNAc}-L-Asn residue (CHEBI:234312)
- 2 x CMP [cytidine 5'-monophosphate(2−)]: CHEBI:60377; formula C9H12N3O8P, charge -2; SMILES Nc1ccn([C@@H]2O[C@H](COP(=O)([O-])[O-])[C@@H](O)[C@H]2O)c(=O)n1
- 2 x H(+) [hydron]: CHEBI:15378; formula H, charge 1; SMILES [H+]
Reaction SMILES (left to right): *N[C@@H](CC(=O)N[C@@H]1O[C@H](CO[C@]2([H])O[C@@H](C)[C@@H](O)[C@@H](O)[C@@H]2O)[C@@H](O[C@@H]2O[C@H](CO)[C@@H](O[C@@H]3O[C@H](CO[C@H]4O[C@H](CO)[C@@H](O)[C@H](O)[C@@H]4O[C@@H]4O[C@H](CO)[C@@H](O[C@@H]5O[C@H](CO)[C@H](O)[C@H](O)[C@H]5O)[C@H](O)[C@H]4NC(C)=O)[C@@H](O)[C@H](O[C@H]4O[C@H](CO)[C@@H](O)[C@H](O)[C@@H]4O[C@@H]4O[C@H](CO)[C@@H](O[C@@H]5O[C@H](CO)[C@H](O)[C@H](O)[C@H]5O)[C@H](O)[C@H]4NC(C)=O)[C@@H]3O)[C@H](O)[C@H]2NC(C)=O)[C@H](O)[C@H]1NC(C)=O)C(*)=O.[H][C@@]1([C@H](O)[C@H](O)CO)O[C@](OP(=O)([O-])OC[C@H]2O[C@@H](N3C=CC(N)=NC3=O)[C@H](O)[C@@H]2O)(C(=O)[O-])C[C@H](O)[C@H]1NC(C)=O.[H][C@@]1([C@H](O)[C@H](O)CO)O[C@](OP(=O)([O-])OC[C@H]2O[C@@H](N3C=CC(N)=NC3=O)[C@H](O)[C@@H]2O)(C(=O)[O-])C[C@H](O)[C@H]1NC(C)=O>>*N[C@@H](CC(=O)N[C@@H]1O[C@H](CO[C@]2([H])O[C@@H](C)[C@@H](O)[C@@H](O)[C@@H]2O)[C@@H](O[C@@H]2O[C@H](CO)[C@@H](O[C@@H]3O[C@H](CO[C@H]4O[C@H](CO)[C@@H](O)[C@H](O)[C@@H]4O[C@@H]4O[C@H](CO)[C@@H](O[C@@H]5O[C@H](CO)[C@H](O)[C@H](O[C@]6(C(=O)[O-])C[C@H](O)[C@@H](NC(C)=O)[C@]([H])([C@H](O)[C@H](O)CO)O6)[C@H]5O)[C@H](O)[C@H]4NC(C)=O)[C@@H](O)[C@H](O[C@H]4O[C@H](CO)[C@@H](O)[C@H](O)[C@@H]4O[C@@H]4O[C@H](CO)[C@@H](O[C@@H]5O[C@H](CO)[C@H](O)[C@H](O[C@]6(C(=O)[O-])C[C@H](O)[C@@H](NC(C)=O)[C@]([H])([C@H](O)[C@H](O)CO)O6)[C@H]5O)[C@H](O)[C@H]4NC(C)=O)[C@@H]3O)[C@H](O)[C@H]2NC(C)=O)[C@H](O)[C@H]1NC(C)=O)C(*)=O.NC1=NC(=O)N([C@@H]2O[C@H](COP(=O)([O-])[O-])[C@@H](O)[C@H]2O)C=C1.NC1=NC(=O)N([C@@H]2O[C@H](COP(=O)([O-])[O-])[C@@H](O)[C@H]2O)C=C1.[H+].[H+]
Status: approved, chemically balanced.

Enzymes curated in Swiss-Prot (1 proteins, 1 organisms):
- Homo sapiens (Human): ST3GAL4, CMP-N-acetylneuraminate-beta-galactosamide-alpha-2,3-sialyltransferase 4 (Q11206; physiological direction left-to-right; experimental; PMID:37632720)

Literature: PMID:37632720
